Possible Homo sapiens genes, matched automatically to the figure's text: ELK3, GBA1LP, BRD2, KRT2, CAD, DFFB, ACOD1, CA2, SLC25A20, C1QA, C1QB, C1QC, C1R, C1S, NAA60, ZNF644

Caption: The gene organization of the NAT biosynthetic gene cluster (nat BGC) (a) and the biosynthetic routes of the starting precursor for the NAT NRPS-PKS assembly line (b). The genes and related products of natH-L and natO are marked in green and blue, respectively. The bio-reaction schemes of 3-hydroxybenzoate (3-HBA) generation and loading processes are highlighted in red. The dashed arrow represents that anthranilate could be produced from chorismic acid via primary aromatic amino acid metabolism. A: adenylation; T: thiolation or acyl-carrier protein; C: condensation; KR: ketoreductase; KS: ketosynthase; AT: acyltransferase; MT: methyltransferase; TE: thioesterase
Paper: Targeted accumulation of selective anticancer depsipeptides by reconstructing the precursor supply in the neoantimycin biosynthetic pathway. Lin Zhou, et al. Bioresour Bioprocess. 2021 Dec;8(1):43. PMC10991326, F1
Pathway figure: Targeted accumulation of selective anticancer depsipeptides by reconstructing the precursor supply in the neoantimycin biosynthetic pathway
